Category: Amino Acid Metabolism, Inherited Disorders
Organism: Homo sapiens
Source: DisGeNet, disease

Members (13):
- AHCY, ALDH6A1, ARG1, D2HGDH, EIF2AK4, GAMT, GCLC, MAT1A, PRODH, PSPH, SECISBP2, SLC7A7, XPC